Organism: Rattus norvegicus
Source: CORUM 5.0

Subunits:
- Khdrbs1
- Rasa1

Complex: Khdrbs1-Rasa1 complex